Copper metabolism pathway and cuproptosis regulation mechanism
The molecular mechanisms of cuproptosis and its relevance to atherosclerosis. Jiankang Wang, et al. Biomol Biomed. 2025 Aug 1;25(8). PMC12447752, F1

Copper metabolism pathway and cuproptosis regulation mechanism. Cu2+ is reduced to Cu+ on the surface of digestive tract epithelial cells by STEAP, and then enters the cells through high affinity transmembrane transporter CTR1. Cu+ will bind to copper chaperones such as COX17, CCS and ATOX1 through cytoplasm, mitochondria and Golgi apparatus, and deliver them to different copper proteins in a targeted way to maintain the stability of copper ions. Excessive or lack of copper ions will induce the occurrence and development of copper death through mitochondrial dysfunction and protein toxic reaction. FDX1: Ferredoxin 1; ATOX1: Antioxidant copper chaperone 1; TCA: Tricarboxylic acid; Cyt C: Cytochrome C

Candidate Homo sapiens genes, from OCR of the figure and alias matching: SLC31A1, FES, ATOX1, FDX1, ATP7B, ATP7A, DLST, DLAT
